(R)-mandelonitrile lyase (EC 4.1.2.10): catalytic mechanism

Involved in cyanogenesis, the release of HCN from injured tissues. Catalyzes the stereospecific addition of HCN to a variety of aldehydes in vitro. Has no oxidase activity. The redox properties of the FAD cofactor appear to be unimportant for catalysis.
Reference protein: (R)-mandelonitrile lyase 2, MDL2 (Q945K2) of Prunus dulcis (Almond) (Amygdalus dulcis)
Reaction: (R)-mandelonitrile (CHEBI:18450) => benzaldehyde (CHEBI:17169) + hydrogen cyanide (CHEBI:18407)

Catalytic residues:
- Tyr484 (Tyr457 in PDB 3gdp chain B, CATH 3.50.50.60): electrostatic stabiliser, modifies pKa
- His486 (His459 in PDB 3gdp chain B, CATH 3.50.50.60): electrostatic stabiliser
- His524 (His497 in PDB 3gdp chain B, CATH 3.50.50.60): proton acceptor, proton donor
- Cys355 (Cys328 in PDB 3gdp chain B, CATH 3.30.410.40): electrostatic stabiliser, modifies pKa
- Lys388 (Lys361 in PDB 3gdp chain B, CATH 3.30.410.40): electrostatic stabiliser, modifies pKa
- Ser523 (Ser496 in PDB 3gdp chain B, CATH 3.50.50.60): electrostatic stabiliser, modifies pKa

Mechanism proposal 1 (rating 3 of 3): The reversible cleavage of alpha-cyanohydrins into HCN and the corresponding aldehyde or ketone follows an ordered Uni Bi mechanism whereby the aldehyde is the first substrate to be bound in the condensation reaction. His497 is proposed to act as a general base abstracting the proton from the mandelonitrile hydroxyl group. This causes the elimination of the cyanide intermediate, which then abstracts a proton from the enzyme.
Step 1. His497 abstracts a proton from the substrate, eliminating the cyanide leaving group.
Step 2. The exact mechanism of this step is still unclear. It is possible that His459 donates a proton to the cyanide intermediate. However, we have shown the proton as coming from His497 in order to regenerate the active site. Water then displaces the products.
Chemical components: overall reactant used, inferred reaction step, overall product formed, native state of enzyme regenerated, bimolecular elimination, proton transfer
References: (PMID:19256550); (PMID:11566130)
